Levan n (cpd12840) in ModelSEED biochemistry

formula C18H32O16, charge 0, mass 504.0; SMILES OC[C@H]1O[C@@](CO)(OC[C@H]2O[C@@](CO)(O[C@H]3O[C@H](CO)[C@@H](O)[C@H](O)[C@H]3O)[C@@H](O)[C@@H]2O)[C@@H](O)[C@@H]1O; InChIKey ODEHMIGXGLNAKK-OESPXIITSA-N

Synonyms: (2,6-beta-D-Fructosyl)n; (2,6-beta-D-Fructosyl)n+1; (Fruf)2 (Glc)1; 2,6-beta-D-Fructan; 6-kestose; 6-kestotriose; Levan; beta-D-fructofuranosyl-(2->6)-beta-D-fructofuranosyl alpha-D-glucopyranoside

KEGG C06215; MetaCyc 6-KESTOSE; ChEBI 64833

Formed in:
- H2O => Levan n (rxn06945, EC 3.2.1.65)
- 2 Sucrose <=> beta-D-Glucose + Levan n (rxn23736, EC 2.4.1.10)
- Levan n [outside] <=> Levan n [inside] (rxn28567)
- H+ [outside] + Levan n [outside] <=> H+ [inside] + Levan n [inside] (rxn29537)
- H2O [inside] + ATP [inside] + Levan n [outside] => ADP [inside] + Phosphate [inside] + H+ [inside] + Levan n [inside] (rxn29741)
- H+ [inside] + Levan n [outside] <=> H+ [outside] + Levan n [inside] (rxn29827)
- 2 Sucrose <=> D-Glucose + Levan n (rxn41063, EC 2.4.1.10)
Consumed in:
- Sucrose + Levan n <=> beta-D-Glucose + 6,6-kestotetraose (rxn20032, EC 2.4.1.10)
- Sucrose + Levan n <=> D-Glucose + 6,6-kestotetraose (rxn47054)